SM synthesis by SGMS1 at the trans-Golgi and reuse of DAG for PC synthesis: enabled by CHPT1 (Human)
GO-CAM causal activity model. Organism: Homo sapiens.

Activities:
1. sphingomyelin synthase activity, enabled by SGMS1 [direct assay: PMID 14685263]
   1,2-diacyl-sn-glycero-3-phosphocholine (located in Golgi trans cisterna membrane) + N-acylsphingosine (located in Golgi trans cisterna membrane) => 1,2-diacyl-sn-glycerol (located in Golgi trans cisterna membrane) + sphingomyelin d18:1 (located in Golgi trans cisterna membrane) [PMID 14685263]
   occurs in: Golgi trans cisterna membrane [PMID 30242129]
   part of: sphingomyelin biosynthetic process [PMID 14685263]
2. diacylglycerol cholinephosphotransferase activity, enabled by CHPT1 [direct assay: PMID 10893425]
   1,2-diacyl-sn-glycerol (located in Golgi trans cisterna membrane) + CDP-choline(1-) => 1,2-diacyl-sn-glycero-3-phosphocholine (located in Golgi trans cisterna membrane) + cytidine 5'-monophosphate(2-) [PMID 10893425]
   occurs in: Golgi trans cisterna membrane [PMID 34331935]
   part of: phosphatidylcholine biosynthetic process [PMID 10893425]

Gene products: CHPT1, SGMS1